# CCNH+CDK7+ERCC2+ERCC3+GTF2H1+GTF2H2+GTF2H2C+2+GTF2H3+GTF2H4+GTF2H5+MNAT1
Organism: Homo sapiens
Identifier: complex of P18074_P19447_P32780_P50613_P51946_P51948_Q13888_Q13889_Q6P1K8_Q6ZYL4_Q92759

Regulation collected from pathway and interaction resources:
- GTF2E1+GTF2E2 complex activates CCNH+CDK7+ERCC2+ERCC3+GTF2H1+GTF2H2+GTF2H2C+2+GTF2H3+GTF2H4+GTF2H5+MNAT1 [SIGNOR; PMID 31064989]
- RAD23B (Lysine-specific demethylase RAD23B) activates CCNH+CDK7+ERCC2+ERCC3+GTF2H1+GTF2H2+GTF2H2C+2+GTF2H3+GTF2H4+GTF2H5+MNAT1 [SIGNOR; PMID 24086043]

Intercellular roles and location: intracellular